RHEA:41684: 1-O-(9Z-octadecenyl)-sn-glycero-3-phosphocholine + H2O = 1-O-(9Z-octadecenyl)-sn-glycero-3-phosphate + choline + H(+)

Left side:
- 1-O-(9Z-octadecenyl)-sn-glycero-3-phosphocholine [1-oleyl-sn-glycero-3-phosphocholine]: CHEBI:64396; formula C26H54NO6P, charge 0; SMILES CCCCCCCC/C=C\CCCCCCCCOC[C@@H](O)COP(=O)([O-])OCC[N+](C)(C)C
- H2O [water]: CHEBI:15377; formula H2O, charge 0; SMILES O
Right side:
- 1-O-(9Z-octadecenyl)-sn-glycero-3-phosphate [1-oleyl-sn-glycero-3-phosphate(2−)]: CHEBI:78402; formula C21H41O6P, charge -2; SMILES CCCCCCCC/C=C\CCCCCCCCOC[C@@H](O)COP(=O)([O-])[O-]
- choline: CHEBI:15354; formula C5H14NO, charge 1; SMILES C[N+](C)(C)CCO
- H(+) [hydron]: CHEBI:15378; formula H, charge 1; SMILES [H+]
Reaction SMILES (left to right): CCCCCCCC/C=C\CCCCCCCCOC[C@@H](O)COP(=O)([O-])OCC[N+](C)(C)C.[H]O[H]>>CCCCCCCC/C=C\CCCCCCCCOC[C@@H](O)COP(=O)([O-])[O-].C[N+](C)(C)CCO.[H+]
Status: approved, chemically balanced.
Specific form of: a 1-O-alkyl-sn-glycero-3-phosphocholine + H2O = a 1-O-alkyl-sn-glycero-3-phosphate + choline + H(+) (RHEA:39927)

Enzymes curated in Swiss-Prot (4 proteins, 4 organisms):
- Homo sapiens (Human): ENPP2, Autotaxin (Q13822; physiological direction left-to-right; experimental; PMID:21393252)
- Bos taurus (Bovine): ENPP2, Autotaxin (A1A4K5; physiological direction left-to-right; by similarity)
- Mus musculus (Mouse): Enpp2, Autotaxin (Q9R1E6; physiological direction left-to-right; by similarity)
- Rattus norvegicus (Rat): Enpp2, Autotaxin (Q64610; physiological direction left-to-right; by similarity)

Literature: PMID:21393252
